Pathway: abscisate biosynthesis
Organism: Solanum lycopersicum (Tomato) (Lycopersicon esculentum)

Class: Plant hormone biosynthesis

Member: 9-cis-epoxycarotenoid dioxygenase NCED1, chloroplastic, gene NCED1 (Solyc07g056570.1.1), UniProt O24023, EC 1.13.11.51
  a 9-cis-epoxycarotenoid + O2 = a 12'-apo-carotenal + 2-cis,4-trans-xanthoxin [RHEA:23328]
  9-cis-violaxanthin + O2 = (3S,5R,6S)-5,6-epoxy-3-hydroxy-5,6-dihydro-12'-apo-beta-caroten-12'-al + 2-cis,4-trans-xanthoxin [RHEA:16541]
  9'-cis-neoxanthin + O2 = (3S,5R,6R)-3,5-dihydroxy-6,7-didehydro-5,6-dihydro-12'-apo-beta-caroten-12'-al + 2-cis,4-trans-xanthoxin [RHEA:19677]
  Cofactors: Fe(2+)
  Location: Plastid, chloroplast stroma
  Function: Has a 11,12(11',12') 9-cis epoxycarotenoid cleavage activity. Catalyzes the first step of abscisic-acid (ABA) biosynthesis from carotenoids. Required for ABA accumulation upon drought (Ref.2). Required for ABA-mediated regulation of anther/pollen development, including metabolism, cell wall modification and transcription level (PubMed:29632966). Positive regulator of fruit ripening involved in the biosynthesis of abscisic acid (ABA); initiates ABA biosynthesis at the onset of fruit ripening (PubMed:19246595, PubMed:22108525, PubMed:25039074). Modulates the degree of pigmentation and carotenoid composition as well as pectin catabolism during ripening and may regulate the ethylene production and action in climacteric tomato fruit (PubMed:22108525, PubMed:22345638).
  Evidence for the pathway: experimental
Member: 9-cis-epoxycarotenoid dioxygenase NCED2, chloroplastic, gene NCED2 (Solyc08g016720.1.1), UniProt K4CJJ1, EC 1.13.11.51
  a 9-cis-epoxycarotenoid + O2 = a 12'-apo-carotenal + 2-cis,4-trans-xanthoxin [RHEA:23328]
  9-cis-violaxanthin + O2 = (3S,5R,6S)-5,6-epoxy-3-hydroxy-5,6-dihydro-12'-apo-beta-caroten-12'-al + 2-cis,4-trans-xanthoxin [RHEA:16541]
  9'-cis-neoxanthin + O2 = (3S,5R,6R)-3,5-dihydroxy-6,7-didehydro-5,6-dihydro-12'-apo-beta-caroten-12'-al + 2-cis,4-trans-xanthoxin [RHEA:19677]
  Cofactors: Fe(2+)
  Location: Plastid, chloroplast stroma
  Evidence for the pathway: by similarity
Member: Zeaxanthin epoxidase, chloroplastic, UniProt P93236, EC 1.14.15.21
  all-trans-zeaxanthin + 4 reduced [2Fe-2S]-[ferredoxin] + 2 O2 + 4 H(+) = all-trans-violaxanthin + 4 oxidized [2Fe-2S]-[ferredoxin] + 2 H2O [RHEA:32443]
  Cofactors: FAD
  Location: Plastid, chloroplast
